4-O-[1-D-ribitylphospho-(2R)-1-glycerylphospho]-N-acetyl-beta-D-mannosaminyl-(1->4)-N-acetyl-alpha-D-glucosaminyl di-trans,octa-cis-undecaprenyl diphosphate (cpd37441) in ModelSEED biochemistry

formula C79H132N2O29P4, charge -4; SMILES CC(=O)N[C@H]1[C@@H](OP(=O)([O-])OP(=O)([O-])OC/C=C(/C)CC/C=C(/C)CC/C=C(/C)CC/C=C(/C)CC/C=C(/C)CC/C=C(/C)CC/C=C(/C)CC/C=C(/C)CC/C=C(\C)CC/C=C(\C)CCC=C(C)C)O[C@H](CO)[C@@H](O[C@@H]2O[C@H](CO)[C@@H](OP(=O)([O-])OC[C@H](O)COP(=O)([O-])OC[C@@H](O)[C@@H](O)[C@@H](O)CO)[C@H](O)[C@H]2NC(C)=O)[C@@H]1O; InChIKey KFPAGFLTIOIHLD-WDHAKQNGSA-J

Synonyms: Rbo-P-Gro-P-Gro-P-ManNAc-GlcNAc-PP-undecaprenol

ChEBI 133892

Formed in:
- CDP-ribitol + 4-O-[(2R)-glycerylphospho]-N-acetyl-beta-D-mannosaminyl-(1->4)-N-acetyl-alpha-D-glucosaminyl di-trans,octa-cis-undecaprenyl diphosphate <=> CMP + H+ + 4-O-[1-D-ribitylphospho-(2R)-1-glycerylphospho]-N-acetyl-beta-D-mannosaminyl-(1->4)-N-acetyl-alpha-D-glucosaminyl di-trans,octa-cis-undecaprenyl diphosphate (rxn53041)
Consumed in:
- CDP-ribitol + 4-O-[1-D-ribitylphospho-(2R)-1-glycerylphospho]-N-acetyl-beta-D-mannosaminyl-(1->4)-N-acetyl-alpha-D-glucosaminyl di-trans,octa-cis-undecaprenyl diphosphate <=> CMP + H+ + 4-O-[(D-ribitylphospho)(n)-D-ribitylphospho-(2R)-glycerylphospho]-N-acetyl-beta-D-mannosaminyl-(1->4)-N-acetyl-alpha-D-glucosaminyl di-trans,octa-cis-undecaprenyl diphosphate (rxn51957)